Activated ANG/Tie2 pathway leads to increased，Vascular endothelial dysfunction
Key event relationship 3020, AOP-Wiki
Upstream event: Activated ANG/Tie2 pathway
Downstream event: increased，Vascular endothelial dysfunction

Part of:
- The AOP framework on ROS-mediated oxidative stress induced vascular disrupting effects (AOP 511)